Curated chemical-gene interactions, Comparative Toxicogenomics Database
Organism: Homo sapiens

Interactions in context:
- the compound inhibits the reaction [Zinc results in increased cleavage of CASP3 protein] (PMID 16799065)
- the compound inhibits the reaction [Zinc Sulfate results in increased cleavage of CASP3 protein] (PMID 16799065)

Effects on cell and tissue processes:
- the compound results in increased histamine secretion mediated by immunoglobulin, in Leukocytes (PMID 10966954)

Compound: Metipranolol (MeSH D014290)
